Metabolic network of Escherichia coli for 2,3-butanediol production from acetate
Microbial upgrading of acetate into 2,3-butanediol and acetoin by E. coli W. Katharina Novak, et al. Biotechnol Biofuels. 2020;13:177. PMC7584085, Fig. 1

Metabolic network of Escherichia coli for 2,3-butanediol production from acetate. The figure includes the production pathway, acetate uptake, the TCA cycle, gluconeogenesis and the NAD+ de novo biosynthesis

Text mining of the figure suggests these Homo sapiens genes: GAD1, ATM, WDTC1, MAEL, MFAP1, AMPH
